Automatic matches of the figure's words to Homo sapiens gene names (unchecked): DHCR7, CUBN, PTH, FGF23, LRP2, VDR, DBP, CYP24A1, CYP27A1, TH
Automatic matches of the figure's words to Mus musculus gene names (unchecked): Dhcr7, da, Cubn, Pth, Rxra, Fgf23, Lrp2, Vdr, Dbp, Cyp24a1, Cyp27a1, fc, Th

Caption: Vitamin D pathway. 7‐DHC follows a two‐stage reaction involving ultraviolet‐B irradiation and thermal isomerization. Vitamin D is converted into 25‐hydroxyvitamin D3 (25[OH]D3) by a hydroxylation mechanism mediated by vitamin D 25 hydroxylase. Subsequently, 1α‐hydroxylase, regulated by PTH and FGF23, transforms 25(OH)D3 into its active form, 1,25‐dihydroxyvitamin D3 (1,25[OH]2D3). The proteins 25(OH)D3 and 1,25 (OH)2D3 mainly circulate bound to carrier proteins (DBP), but a small fraction circulates freely or bound to albumin. The internalization mechanism is produced mainly by DBP‐megalin (LRP2). However, in some cells this process can occur by binding to other proteins and even by passive diffusion. Finally, 1,25(OH)2D3binds to the VDR nuclear receptor, interacting with the RXRA, forming a heterodimer that allows transport to the cell nucleus. Genes involved in the vitamin D pathway are shown in grey. The regulatory pathway of the gene CYP27B1 (METTL1, METTL21B, FGF23, PTH) is represented with a dotted line. Endocytosis of the complex formed by LRP2 and CUBN requires DAB2, represented in the figure within a light grey circle. The mechanism of VD binding to the PDIA3 receptor is not included in the figure
Paper: Exonic variants of genes related to the vitamin D signaling pathway in the families of familial multiple sclerosis using whole‐exome next generation sequencing. Vanesa Pytel, et al. Brain Behav. 2019 Apr;9(4):e01272. PMC6456803, F1
Pathway figure: Vitamin D pathway
